Regulon: HrcA regulon
Organism: Bacteroides pectinophilus ATCC 43243
Source: RegPrecise 3
Regulator type: Transcription factor
Regulation mode: repressor
Size: 9 genes in 4 operons
Method: comparative genomics reconstruction; positions are relative to the first gene's start codon
Biological process: Heat shock response
Effector: Heat shock
Regulator family: HrcA
Regulator locus tag: BACPEC_00937
Regulog: HrcA - Clostridia-3

Regulated operons:
- hrcA-grpE-dnaK-dnaJ-dnaJ. Site: TTAGCACTCCACAACAATGAGTGCTAA at -20 (score 7.1). Genes: hrcA (BACPEC_00937): heat-inducible transcription repressor HrcA; grpE (BACPEC_00936): Heat shock protein GrpE; dnaK (BACPEC_00935): Chaperone protein DnaK; dnaJ (BACPEC_00934): Chaperone protein DnaJ; dnaJ (BACPEC_00933): Chaperone protein DnaJ.
- groES-groEL. Site: TTAGCACTCGAGATAAATGAGTGCTAA at -56 (score 7.2). Genes: groES (BACPEC_01132): Heat shock protein 60 family co-chaperone GroES; groEL (BACPEC_01131): Heat shock protein 60 family chaperone GroEL.
- htpG. Site: TTAGCACTCTTTTATAATGAGTGCTGA at -98 (score 7.1). Genes: htpG (BACPEC_00901): Heat shock chaperone protein 90.
- hsp20. Site: TTAGCACTCACCTCTTGACAGTGCTAA at -188 (score 7.2). Genes: hsp20 (BACPEC_02725): Heat shock protein Hsp20.
